A KEGG reference pathway (all organisms)

## Reactions
- Anthranilate => N-Methylanthranilate. Reaction R00984: S-Adenosyl-L-methionine + Anthranilate <=> S-Adenosyl-L-homocysteine + N-Methylanthranilate [EC 2.1.1.111]. Catalysed by anthranilate N-methyltransferase (ANMT, K12643).
- N-Methylanthranilate => N-Methylanthraniloyl-CoA. Reaction R07416: ATP + N-Methylanthranilate + CoA <=> AMP + Diphosphate + N-Methylanthraniloyl-CoA [EC 6.2.1.32]. Enzyme: anthranilate---CoA ligase.
- N-Methylanthraniloyl-CoA => 1,3-Dihydroxy-N-methylacridone. Reaction R07250: 3 Malonyl-CoA + N-Methylanthraniloyl-CoA <=> 4 CoA + 1,3-Dihydroxy-N-methylacridone + 3 CO2 + H2O [EC 2.3.1.159]. Catalysed by acridone synthase (K12644).

## Other compounds on the map
- Acronycine (C10632)
- Melicopicine (C10722)
- Rutacridone (C10738)

Name of this pathway: Acridone alkaloid biosynthesis
KEGG reference pathway map01058
Class: Metabolism > Biosynthesis of other secondary metabolites

Acridone alkaloids are anthranillic acid-derived plant alkaloids found in Rutaceae (rue family). Compounds in this class have been tested for antitumor and antimicrobial activities.

## Related pathways
- Phenylalanine, tyrosine and tryptophan biosynthesis (map00400)

## References
- Funayama S. [Arukaroido -Doku to Kusuri no Houko-] (In Japanese) Kyouritu shuppan kabusikikaisya:183-187 (1998)
- Dewick PM. Medicinal Natural Products: A Biosynthetic Approach, Second Edition John Wiley and Sons (2001)
- Harborne JB et al. Phytochemical Dictionary: A Handbook of Bioactive Compounds from Plants, Second Edition Taylor and Francis (1999)
- Lukacin R et al. Native acridone synthases I and II from Ruta graveolens L. form homodimers FEBS Lett 448:135-40 (1999) doi:10.1016/S0014-5793(99)00355-5
